EET synthesis in endothelial cells
Cytochrome P450 epoxygenase pathway of polyunsaturated fatty acid metabolism. Arthur A. Spector, et al. Biochim Biophys Acta. ;1851(4):356-365. PMC4314516, Fig. 1

EET synthesis in endothelial cells. In response to bradykinin or other vasodilators, AA contained in endothelial phospholipids is released by a Ca2+-activated phospholipase A2 (PLA2). CYP epoxygenases oxidize the AA to EETs in a reaction that utilizes NADPH and O2, and the EETs are released from the cell. Although CYP epoxygenases can synthesize all four EET regioisomers as illustrated in the figure, 11,12- and 14,15-EET are the most abundant EETs produced by the endothelium and many other tissues. DHA or EPA epoxygenation by CYP epoxygenases has not been investigated in intact cells, so it is uncertain whether this receptor-mediated production mechanism also applies to ω-3 PUFA epoxides.

Automatic matches of the figure's words to Homo sapiens gene names (unchecked): SLC38A5
